# Iron homeostasis

Organism: Homo sapiens
Source: MitoCarta3.0 (Rath et al. 2021, PMID:33174596)

Members (5):
- FTH1 (ferritin heavy chain 1)
- FTMT (ferritin mitochondrial): (matrix)
- MIMS2 (mitochondrial inner membrane structural 2): (inner membrane)
- SLC25A28 (solute carrier family 25 member 28): (inner membrane)
- SLC25A37 (solute carrier family 25 member 37): (inner membrane)

Parent terms: is a Metals and cofactors
